Relations of Homo sapiens DNAJC5 in Comparative Toxicogenomics Database, through Pathway Commons
Pathway Commons computed the links between genes from records about chemicals. Many just mean that two genes share a chemical or a treatment in the cited papers.

DNAJC5 has its state changed by CXCL8 [PMID 25435355, 28238931]; HSPA1A [PMID 25435355, 31730894].
DNAJC5 is affected by 17beta-estradiol [PMID 22574217, 23019147]; Aflatoxin B2 alpha [PMID 30157460]; Arsenic [PMID 25304211]; CGP 52608 [PMID 28238834]; FR900359 [PMID 37730182]; Gold [PMID 28433809]; benzo[a]pyrene [PMID 25435355, 27901495, 30157460]; benzo[a]pyrene diol epoxide I [PMID 19150397]; benzo[e]pyrene [PMID 30157460]; bisphenol A [PMID 31601247, 33376534]; caffeine [PMID 35688186]; carbamazepine [PMID 24752500]; copper(II) oxide [PMID 22077320]; coumarin [PMID 35688186]; diclofenac [PMID 24752500]; doxorubicin [PMID 29803840]; ethyl methanesulfonate [PMID 23649840]; formaldehyde [PMID 23649840]; fulvestrant [PMID 31601247]; imipramine [PMID 11257428]; lead(0) [PMID 28903495]; methapyrilene [PMID 30157460]; methyl methanesulfonate [PMID 23649840]; ozone [PMID 35430440]; poly(ethylene imine) [PMID 28433809].
DNAJC5 is affected by potassium dichromate [PMID 23718831]; sertraline [PMID 11257428]; sodium arsenite [PMID 34032870]; valproic acid [PMID 23179753].
DNAJC5 is in a complex with RORA.